S-adenosyl-L-methionine biosynthesis in Saccharolobus islandicus (strain Y.N.15.51 / Yellowstone #2) (Sulfolobus islandicus)

Class: Amino-acid biosynthesis

Sub-pathway: S-adenosyl-L-methionine from L-methionine
Step 1 of 1: S-adenosylmethionine synthase, gene mat (YN1551_0861), UniProt C3NF87, EC 2.5.1.6
  L-methionine + ATP + H2O = S-adenosyl-L-methionine + phosphate + diphosphate [RHEA:21080]
  Cofactors: Mg(2+)
  Function: Catalyzes the formation of S-adenosylmethionine from methionine and ATP.
  Evidence for the pathway: by sequence model
